Organism: Homo sapiens

Regulation collected from pathway and interaction resources:
- CDK2 (Cyclin-dependent kinase 2) acts on [this gene product] [HPRD, PhosphoPoint; PMID 14597612]
- AR (Androgen receptor) induces transcription of [this gene product] [ExTRI, TRRUST, DoRothEA confidence D; PMID 21747169]
- Binding partners, no direction known: CCNH [HPRD, Lit-BM-17; PMID 18508765]

Intercellular roles and location: intracellular, receptor

Target: CDK20
Identifier: Q8IZL9
Protein name: Cyclin-dependent kinase 20